# cytochrome P450 family 119
KEGG ortholog K21201
Symbol: CYP119
EC: 1.11.1.7

Functional classification:
  KEGG Orthology (KO) > Brite Hierarchies > Protein families: metabolism > Cytochrome P450
  Enzymes > 1. Oxidoreductases > 1.11  Acting on a peroxide as acceptor > 1.11.1  Peroxidases > 1.11.1.7  peroxidase
  Cytochrome P450 > Cytochrome P450, bacteria type > CYP119 family

Cross-references:
  COG: COG2124

References:
  Wright RL et al. Cloning of a potential cytochrome P450 from the archaeon Sulfolobus solfataricus. FEBS Lett 384:235-9 (1996) PMID:8617361
  Rabe KS et al. Characterization of the peroxidase activity of CYP119, a thermostable P450 from Sulfolobus acidocaldarius. Chembiochem 9:420-5 (2008) doi:10.1002/cbic.200700450
